methylmalonyl pathway

Organism: Homo sapiens
Source: HumanCyc (Pathway Commons 12) PROPIONMET-PWY

Steps in order:

(1) ATP + bicarbonate + propanoyl-CoA → (S)-methylmalonyl-CoA + ADP + phosphate + H+
Inputs: bicarbonate + ATP + propanoyl-CoA
Outputs: (S)-methylmalonyl-CoA + H+ + ADP + phosphate
Compartment: cytosol
Catalyst: propionyl-CoA carboxylase (EC 6.4.1.3)
Where:
  propanoyl-CoA = propionyl-CoA
  propionyl-CoA carboxylase = complex of Propionyl-CoA carboxylase alpha chain, mitochondrial (PCCA), Propionyl-CoA carboxylase beta chain, mitochondrial (PCCB)
Leads to: step 2

(2) (S)-methylmalonyl-CoA → (R)-methylmalonyl-CoA
Inputs: (S)-methylmalonyl-CoA
Outputs: (R)-methylmalonyl-CoA
Compartment: cytosol
Catalyst: Methylmalonyl-CoA epimerase, mitochondrial (MCEE) (EC 5.1.99.1)
Leads to: step 3

(3) (R)-methylmalonyl-CoA → succinyl-CoA
Inputs: (R)-methylmalonyl-CoA
Outputs: succinyl-CoA
Compartment: cytosol
Catalyst: MCM (MMUT) [mitochondrion] (EC 5.4.99.2)

Members (4): MCEE, MMUT, PCCA, PCCB